Organism: Rattus norvegicus
Source: CORUM
Cell line: retinal glia cells
Purification: coimmunoprecipitation
Reference: PMID 10984432

Subunits (4):
- Snta1 (syntrophin, alpha 1): Snta1 protein
- Sgcd (sarcoglycan, delta): Sarcoglycan, delta
- Dag1 (dystroglycan 1): Dystroglycan 1
- Dmd (dystrophin): Dystrophin

Complex: Dystrophin-associated glycoprotein complex DGC (Dag1, Dp71f, Sgcd, Snta1), retinal glia cells
The results indicate that the DGC could have both structural and signaling functions in retina.
Functions: cell-substrate junction assembly; plasma membrane
